EC 1.6.5.4: monodehydroascorbate reductase (NADH) (BRENDA) (part 4 of 4)

Purification:
- Butyl-Toyopearl column chromatography, HiTrap Q column chromatography and Blue Sepharose 6FF column chromatography; Spinacia oleracea [Sano 2005]
- glutathione Sepharose column chromatography; Solanum lycopersicum [Li 2010a]
- Ni-NTA agarose chromatography; Arabidopsis thaliana [Eltayeb 2007]
- Phenyl Superose gel filtration, Blue Sepharose column chromatography and DEAE cellulose column chromatography; Hordeum vulgare [Igamberdiev 2006]
- recombinant enzyme; Ipomoea batatas [Huang 2008b]
- recombinant from Escherichia coli; Cucumis sativus [Sano 2004]
- several native enzyme forms from lens soluble fraction by gel filtration, affinity chromatography, native isoelectric focusing, and 2D-electrophoresis, about 1400fold; Oryctolagus cuniculus [Bando 2004]

Renaturation:
- using 0.8 M guanidine-HCl at 25°C for 24 h; Solanum lycopersicum [Li 2010a]

Application:
- agriculture (MDHAR knockdown results in improved wheat resistance to wheat stripe rust, caused by Puccinia striiformis f. sp. tritici, at the seedling stage. Knockdown has no influence on 1136-P3 and PN-2013 microRNA expression. MDHAR knockdown results in a much greater H2O2 accumulation and lower ascorbate peroxidase and catalase activities together with higher expression in several plant resistance genes); Triticum aestivum [Feng 2014a]
- agriculture (whole plant MDHAR activity is necessary to maintain yield in cherry tomato); Solanum lycopersicum [Truffault 2018]

Names used:
- enzyme is bifunctional showing monodehydroascorbate reductase and carbonic anhydrase, EC 4.2.1.1, activities; Nicotiana langsdorffii x Nicotiana sanderae [Carter 2004]
- 12-oxophytodienoate reductase 3; Arabidopsis thaliana [Maynard 2020]
- AFR reductase; Oryctolagus cuniculus [Bando 2004]
- AFRR; Solanum lycopersicum [Truffault 2018]
- ascorbate free radical reductase; Brassica rapa subsp. pekinensis, Oryctolagus cuniculus [Yoon 2004, Bando 2004]
- At1g63940; Arabidopsis thaliana [Vanacker 2018]
- At3g09940; Arabidopsis thaliana [Vadassery 2009]
- AtMDAR1; Arabidopsis thaliana [Eltayeb 2007]
- defensin; Ipomoea batatas [Huang 2008b]
- MDA; Cucumis sativus [Sano 2004]
- MDA reductase; Spinacia oleracea, Ipomoea batatas [Sano 2005, Huang 2008a]
- MDAR; Arabidopsis thaliana, Pisum sativum, Avicennia marina, Solanum lycopersicum, Eleusine coracana [Obara 2002, Lisenbee 2005, Leterrier 2005, Eltayeb 2007, Kavitha 2010, Li 2010a, Li 2010b, Sudan 2015, Negi 2017]
- MDAR-OX; Arabidopsis thaliana [Yin 2010]
- MDAR1; Chlamydomonas reinhardtii [Yeh 2019]
- MDAR2; Arabidopsis thaliana [Vadassery 2009]
- MDAR5; Arabidopsis thaliana [Johnston 2015, Vanacker 2018]
- MDHAR; Brassica rapa subsp. pekinensis, Physcomitrium patens, Hordeum vulgare, Solanum pennellii, Malpighia glabra, Acanthus ebracteatus, Solanum lycopersicum [Yoon 2004, Lunde 2006, Igamberdiev 2006, Stevens 2008, Eltelib 2011, Sultana 2012, Li 2012, Gest 2013a, Truffault 2018]
- MDHAR1; Physcomitrium patens, Pisum sativum [Drew 2007, Begara-Morales 2015]
- MDHAR2; Physcomitrium patens [Drew 2007]
- MDHAR3; Physcomitrium patens [Drew 2007]
- MDHAR6; Arabidopsis thaliana [Johnston 2015, Vanacker 2018]
- metallothionein-like type 1 protein; Ipomoea batatas [Huang 2013]
- monodehydroascorbate radical reductase; Cucumis sativus, Spinacia oleracea [Sano 2004, Sano 2005]
- monodehydroascorbate reductase; Brassica rapa subsp. pekinensis, Arabidopsis thaliana, Ipomoea batatas, Solanum pennellii, Physcomitrium patens, Acanthus ebracteatus, Solanum lycopersicum [Yoon 2004, Obara 2002, Eltayeb 2007, Huang 2008b, Stevens 2008, Drew 2007, Sultana 2012, Li 2012, Gest 2013a]
- monodehydroascorbate reductase 2; Arabidopsis thaliana [Vadassery 2009]
- monodehydroascorbate reductase 4; Triticum aestivum [Feng 2014b]
- MT-2; Ipomoea batatas [Huang 2013]
- MT1K; Ipomoea batatas [Huang 2013]
- NEC3; Nicotiana langsdorffii x Nicotiana sanderae [Carter 2004]
- Nectarin III; Nicotiana langsdorffii x Nicotiana sanderae [Carter 2004]
- OPR3; Arabidopsis thaliana [Maynard 2020]
- Os09g0567300; Oryza sativa Japonica Group [Park 2016]
- peroxisomal monodehydroascorbate reductase; Pisum sativum [Leterrier 2005]
- PpMDHAR1; Physcomitrium patens [Drew 2007]
- PpMDHAR2; Physcomitrium patens [Drew 2007]
- PpMDHAR3; Physcomitrium patens [Drew 2007]
- Solyc09g009390; Solanum lycopersicum [Truffault 2018]
- SPD1; Ipomoea batatas [Huang 2008b]
- thioredoxin H2; Ipomoea batatas [Huang 2008a]
- Trx h2; Ipomoea batatas [Huang 2008a]

References:
[Sano 2004] Sano, S.; Kang, Y.N.; Shigemizu, H.; Morishita, N.; Yoon, H.J.; Saito, K.; Asada, K.; Mikami, B. Crystallization and preliminary crystallographic analysis of monodehydroascorbate radical reductase from cucumber (2004), Acta Crystallogr. Sect. D, 60, 1498-1499.
[Yoon 2004] Yoon, H.S.; Lee, H.; Lee, I.A.; Kim, K.Y.; Jo, J. Molecular cloning of the monodehydroascorbate reductase gene from Brassica campestris and analysis of its mRNA level in response to oxidative stress (2004), Biochim. Biophys. Acta, 1658, 181-186.
[Bando 2004] Bando, M.; Inoue, T.; Oka, M.; Nakamura, K.; Kawai, K.; Obazawa, H.; Kobayashi, S.; Takehana, M. Isolation of ascorbate free radical reductase from rabbit lens soluble fraction (2004), Exp. Eye Res., 79, 869-873.
[Obara 2002] Obara, K.; Sumi, K.; Fukuda, H. The use of multiple transcription starts causes the dual targeting of Arabidopsis putative monodehydroascorbate reductase to both mitochondria and chloroplasts (2002), Plant Cell Physiol., 43, 697-705.
[Carter 2004] Carter, C.J.; Thornburg, R.W. Tobacco Nectarin III is a bifunctional enzyme with monodehydroascorbate reductase and carbonic anhydrase activities (2004), Plant Mol. Biol., 54, 415-425.
[Sano 2005] Sano, S.; Tao, S.; Endo, Y.; Inaba, T.; Hossain, M.A.; Miyake, C.; Matsuo, M.; Aoki, H.; Asada, K.; Saito, K. Purification and cDNA cloning of chloroplastic monodehydroascorbate reductase from spinach (2005), Biosci. Biotechnol. Biochem., 69, 762-772.
[Lisenbee 2005] Lisenbee, C.S.; Lingard, M.J.; Trelease, R.N. Arabidopsis peroxisomes possess functionally redundant membrane and matrix isoforms of monodehydroascorbate reductase (2005), Plant J., 43, 900-914.
[Lunde 2006] Lunde, C.; Baumann, U.; Shirley, N.J.; Drew, D.P.; Fincher, G.B. Gene structure and expression pattern analysis of three monodehydroascorbate reductase (Mdhar) genes in Physcomitrella patens: implications for the evolution of the MDHAR family in plants (2006), Plant Mol. Biol., 60, 259-275.
[Leterrier 2005] Leterrier, M.; Corpas, F.J.; Barroso, J.B.; Sandalio, L.M.; del Rio, L.A. Peroxisomal monodehydroascorbate reductase. Genomic clone characterization and functional analysis under environmental stress conditions (2005), Plant Physiol., 138, 2111-2123.
[Igamberdiev 2006] Igamberdiev, A.U.; Bykova, N.V.; Hill, R.D. Nitric oxide scavenging by barley hemoglobin is facilitated by a monodehydroascorbate reductase-mediated ascorbate reduction of methemoglobin (2006), Planta, 223, 1033-1040.
[Eltayeb 2007] Eltayeb, A.E.; Kawano, N.; Badawi, G.H.; Kaminaka, H.; Sanekata, T.; Shibahara, T.; Inanaga, S.; Tanaka, K. Overexpression of monodehydroascorbate reductase in transgenic tobacco confers enhanced tolerance to ozone, salt and polyethylene glycol stresses (2007), Planta, 225, 1255-1264.
[Huang 2008a] Huang, G.; Chen, H.; Chang, Y.; Lu, T.; Lin, Y. Sweet potato storage root thioredoxin h2 with both dehydroascorbate reductase and monodehydroascorbate reductase activities (2008), Bot. Stud., 49, 1-7.
[Huang 2008b] Huang, G.J.; Lai, H.C.; Chang, Y.S.; Sheu, M.J.; Lu, T.L.; Huang, S.S.; Lin, Y.H. Antimicrobial, dehydroascorbate reductase, and monodehydroascorbate reductase activities of defensin from sweet potato [Ipomoea batatas (L.) Lam. Tainong 57] storage roots (2008), J. Agric. Food Chem., 56, 2989-2995.
[Stevens 2008] Stevens, R.; Page, D.; Gouble, B.; Garchery, C.; Zamir, D.; Causse, M. Tomato fruit ascorbic acid content is linked with monodehydroascorbate reductase activity and tolerance to chilling stress (2008), Plant Cell Environ., 31, 1086-1096.
[Drew 2007] Drew, D.P.; Lunde, C.; Lahnstein, J.; Fincher, G.B. Heterologous expression of cDNAs encoding monodehydroascorbate reductases from the moss, Physcomitrella patens and characterization of the expressed enzymes (2007), Planta, 225, 945-954.
[Vadassery 2009] Vadassery, J.; Tripathi, S.; Prasad, R.; Varma, A.; Oelmueller, R. Monodehydroascorbate reductase 2 and dehydroascorbate reductase 5 are crucial for a mutualistic interaction between Piriformospora indica and Arabidopsis (2009), J. Plant Physiol., 166, 1263-1274.
[Kavitha 2010] Kavitha, K.; George, S.; Venkataraman, G.; Parida, A. A salt-inducible chloroplastic monodehydroascorbate reductase from halophyte Avicennia marina confers salt stress tolerance on transgenic plants (2010), Biochimie, 92, 1321-1329.
[Li 2010a] Li, F.; Wu, Q.Y.; Sun, Y.L.; Ma, N.N.; Wang, X.Y.; Meng, Q.W. Evidence that the amino acid residue Cys117 of chloroplastic monodehydroascorbate reductase is involved in its activity and structural stability (2010), Int. J. Biol. Macromol., 46, 350-355.
[Eltelib 2011] Eltelib, H.A.; Badejo, A.A.; Fujikawa, Y.; Esaka, M. Gene expression of monodehydroascorbate reductase and dehydroascorbate reductase during fruit ripening and in response to environmental stresses in acerola (Malpighia glabra) (2011), J. Plant Physiol., 168, 619-627.
[Li 2010b] Li, F.; Wu, Q.Y.; Sun, Y.L.; Wang, L.Y.; Yang, X.H.; Meng, Q.W. Overexpression of chloroplastic monodehydroascorbate reductase enhanced tolerance to temperature and methyl viologen-mediated oxidative stresses (2010), Physiol. Plant., 139, 421-434.
[Yin 2010] Yin, L.; Wang, S.; Eltayeb, A.E.; Uddin, M.I.; Yamamoto, Y.; Tsuji, W.; Takeuchi, Y.; Tanaka, K. Overexpression of dehydroascorbate reductase, but not monodehydroascorbate reductase, confers tolerance to aluminum stress in transgenic tobacco (2010), Planta, 231, 609-621.
[Sultana 2012] Sultana, S.; Khew, C.Y.; Morshed, M.M.; Namasivayam, P.; Napis, S.; Ho, C.L. Overexpression of monodehydroascorbate reductase from a mangrove plant (AeMDHAR) confers salt tolerance on rice (2012), J. Plant Physiol., 169, 311-318.
[Li 2012] Li, F.; Wu, Q.; Duan, M.; Dong, X.; Li, B.; Meng, Q. Transgenic tomato plants overexpressing chloroplastic monodehydroascorbate reductase are resistant to salt- and PEG-induced osmotic stress (2012), Photosynthetica, 50, 120-128.
[Gest 2013a] Gest, N.; Garchery, C.; Gautier, H.; Jimenez, A.; Stevens, R. Light-dependent regulation of ascorbate in tomato by a monodehydroascorbate reductase localized in peroxisomes and the cytosol (2013), Plant Biotechnol. J., 11, 344-354.
[Feng 2014a] Feng, H.; Wang, X.; Zhang, Q.; Fu, Y.; Feng, C.; Wang, B.; Huang, L.; Kang, Z. Monodehydroascorbate reductase gene, regulated by the wheat PN-2013 miRNA, contributes to adult wheat plant resistance to stripe rust through ROS metabolism (2014), Biochim. Biophys. Acta, 1839, 1-12 .
[Huang 2013] Huang, G.; Deng, J.; Chen, H.; Huang, S.; Shih, C.; Lin, Y. Dehydroascorbate reductase and monodehydroascorbate reductase activities of two metallothionein-like proteins from sweet potato (Ipomoea batatas [L.] Lam. Tainong 57) storage roots (2013), Bot. Stud., 54, 007 .
[Begara-Morales 2015] Begara-Morales, J.C.; Sanchez-Calvo, B.; Chaki, M.; Mata-Perez, C.; Valderrama, R.; Padilla, M.N.; Lopez-Jaramillo, J.; Luque, F.; Corpas, F.J.; Barroso, J.B. Differential molecular response of monodehydroascorbate reductase and glutathione reductase by nitration and S-nitrosylation (2015), J. Exp. Bot., 66, 5983-5996 .
[Sudan 2015] Sudan, J.; Negi, B.; Arora, S. Oxidative stress induced expression of monodehydroascorbate reductase gene in Eleusine coracana (2015), Physiol. Mol. Biol. Plants, 21, 551-558 .
[Feng 2014b] Feng, H.; Liu, W.; Zhang, Q.; Wang, X.; Wang, X.; Duan, X.; Li, F.; Huang, L.; Kang, Z. TaMDHAR4, a monodehydroascorbate reductase gene participates in the interactions between wheat and Puccinia striiformis f. sp. tritici (2014), Plant Physiol. Biochem., 76, 7-16 .
[Park 2016] Park, A.; Kim, I.; Do, H.; Jeon, B.; Lee, C.; Roh, S.; Shin, S.; Park, H.; Kim, Y.; Kim, Y.; Yoon, H.; Lee, J.; Kim, H. Structure and catalytic mechanism of monodehydroascorbate reductase, MDHAR, from Oryza sativa L. japonica (2016), Sci. Rep., 6, 33903 .
[Johnston 2015] Johnston, E.; Rylott, E.; Beynon, E.; Lorenz, A.; Chechik, V.; Bruce, N. Monodehydroascorbate reductase mediates TNT toxicity in plants (2015), Science, 349, 1072-1075 .
[Vanacker 2018] Vanacker, H.; Guichard, M.; Bohrer, A.S.; Issakidis-Bourguet, E. Redox regulation of monodehydroascorbate reductase by thioredoxin y in plastids revealed in the context of water stress (2018), Antioxidants (Basel), 7, 183 .
[Truffault 2018] Truffault, V.; Riqueau, G.; Garchery, C.; Gautier, H.; Stevens, R.G. Is monodehydroascorbate reductase activity in leaf tissue critical for the maintenance of yield in tomato? (2018), J. Plant Physiol., 222, 1-8 .
[Yeh 2019] Yeh, H.L.; Lin, T.H.; Chen, C.C.; Cheng, T.X.; Chang, H.Y.; Lee, T.M. Monodehydroascorbate reductase plays a role in the tolerance of Chlamydomonas reinhardtii to photooxidative stress (2019), Plant Cell Physiol., 60, 2167-2179 .
[Maynard 2020] Maynard, D.; Kumar, V.; Sproi, J.; Dietz, K.J. 12-Oxophytodienoic acid reductase 3 (OPR3) functions as NADPH-dependent alpha,beta-ketoalkene reductase in detoxification and monodehydroascorbate reductase in redox homeostasis (2020), Plant Cell Physiol., 61, 584-595 .
[Negi 2017] Negi, B.; Salvi, P.; Bhatt, D.; Majee, M.; Arora, S. Molecular cloning, in-silico characterization and functional validation of monodehydroascorbate reductase gene in Eleusine coracana (2017), PLoS ONE, 12, e0187793 .